RNF10: innate immunity interactions
Curated in InnateDB. Organism: Homo sapiens.

RNF10 interacts with POLR2F (transcriptional regulation; RNF10 dna). chromatin immunoprecipitation assay, lymphocyte, Burkitt lymphoma cell line, PMID 23994473